(R)-mandelate degradation: steps and enzymes across species

Class: Aromatic compound metabolism. Curated in 3 organisms.

Sub-pathway: benzoate from (R)-mandelate
Step 1 of 4:
- Mandelate racemase (EC 5.1.2.2), 1 protein: (S)-mandelate = (R)-mandelate
Step 2 of 4:
- (S)-mandelate dehydrogenase, mitochondrial (EC 1.1.99.31), 1 protein: (S)-mandelate + A = phenylglyoxylate + AH2
- (S)-mandelate dehydrogenase (EC 1.1.99.31), 1 protein: (S)-mandelate + A = phenylglyoxylate + AH2
Step 3 of 4:
- Benzoylformate decarboxylase (EC 4.1.1.7), 2 proteins: phenylglyoxylate + H(+) = benzaldehyde + CO2
Step 4 of 4:
- NAD(P)-dependent benzaldehyde dehydrogenase (EC 1.2.1.28, 1.2.1.7), 1 protein: benzaldehyde + NAD(+) + H2O = benzoate + NADH + 2 H(+); benzaldehyde + NADP(+) + H2O = benzoate + NADPH + 2 H(+)
